Organism: Homo sapiens

Regulation collected from pathway and interaction resources:
EGFR (Epidermal growth factor receptor) acts on [this gene product] [HPRD, PhosphoPoint, SPIKE; PMID 16169070]
HIF1A (Hypoxia-inducible factor 1-alpha) regulates transcription of [this gene product] [HTRIdb; PMID 19828020]
Binding partners, no direction known: AFP [HPRD, SPIKE; PMID 16169070]; CA12 [HPRD, SPIKE; PMID 16169070]; CELSR3 [HPRD, SPIKE; PMID 16169070]; CHD3 [HPRD, SPIKE; PMID 16169070]; FNBP1L [HPRD, SPIKE; PMID 16169070]; GDPD2 [HPRD, SPIKE; PMID 16169070]; ILF2 [HPRD, SPIKE; PMID 16169070, 17145710]; KHDRBS3 [HPRD, SPIKE; PMID 16169070]; MPP1 [HPRD, SPIKE; PMID 16169070]; PNO1 [HPRD, SPIKE; PMID 16169070]; PTN [HPRD, SPIKE; PMID 16169070, 16713569]; RGMA [HPRD, SPIKE; PMID 16169070]; RPS25 [HPRD, SPIKE; PMID 16169070]

Intercellular roles and location: intracellular

Target: SGSM2
Identifier: O43147
Protein name: Small G protein signaling modulator 2